SynGO synapse annotation of Elmo1
GO-CAM causal activity model. Organism: Rattus norvegicus.
Rationale: Figure 2a, 3e: immunofluorescence imaging of hippocampal neurons stained for endogenous ELMO1 and PSD95 (DLG4) showed partial co-localization. Overexpressed GFP-ELMO1 localized to dendrites and spines apposed to presynaptic terminals labeled by anti-SV2. Figure 2c-d, 3: confocal imaging showed that ELMO1 shRNA knockdown reduced dendritic spine density in hippocampal neurons and overexpression of the ELMO1 C-terminus promoted spine morphogenesis. Figure 4: ELMO and Dock180 (DOCK1) form a complex in hippocampal neurons and function through activating Rac1. Figure 5-7: RhoG is required for spine formation, its activation leads to increased spine head size and functions through the ELMO1/Dock180/Rac pathway.. Experimental description: M&M: "Neuronal Culture and Transfection - Hippocampal neuron cultures were prepared from embryonic day 19 rat embryos as described previously" antibody: rabbit polyclonal anti-Dock180 (1:1000, provided by Dr. Matsuda) goat polyclonal anti-Dock180 antibodies (1:100, N19 and C19, Santa Cruz Biotechnology) rabbit polyclonal anti-ELMO1 (1:1000, provided by Dr. Ravichandran) goat polyclonal anti-ELMO1 (1:2000, Abcam)

Annotated activities:
1. activity of Elmo1 [RNAi, cell-based assay, confocal microscopy, immunodetection assay, over expression analysis: PMID 21900250]
   part of: regulation of postsynapse assembly (occurs in glutamatergic synapse (part of hippocampal formation)) [PMID 21900250]

Gene products: Elmo1